Candidate Homo sapiens genes, from OCR of the figure and alias matching: CTNNB1, MSC, IL22RA1, DMBT1, STAT3, GSK3B

Caption: Schematic overview of the mechanisms whereby exosomes derived from ischemic heart extract-pretreated MSCs can promote HUVEC migration and proliferation. Ischemic heart extract-derived IL-22 can activate the IL22RA1/STAT3/DMBT1/VEGF pathway within MSCs. The activation of p-STAT3 also induced HIF-1α/β-catenin/VEGF pathway activation. HUVECs were then able to take up DMBT1 and VEGF-enriched MSC-Exos, with elevated DMBT1 levels promoting PI3K-Akt/GSK3β/β-catenin/VEGF signaling within these cells, thereby enhancing their migratory and proliferative activity. MSC: mesenchymal stem cell; HUVEC: human umbilical vein endothelial cell; HIF-1α: hypoxia inducible factor–1α; DMBT1: deleted in malignant brain tumors 1; VEGF: vascular endothelial growth factor.
Paper: Exosomes Derived From Mesenchymal Stem Cells Pretreated With Ischemic Rat Heart Extracts Promote Angiogenesis via the Delivery of DMBT1. Yi Xiao, et al. Cell Transplant. 2022 Jan-Dec;31:09636897221102898. PMC9218457, F6
Pathway figure: Exosomes Derived From Mesenchymal Stem Cells Pretreated With Ischemic Rat Heart Extracts Promote Angiogenesis via the Delivery of DMBT1
